mir731-sp1b regulation ZDB-PUB-181127-30
GO-CAM causal activity model. Organism: Danio rerio.
Gene products: dre-mir-462, dre-mir-731, spi1b

Activities:
1. activity of spi1b [genetic interaction: PMID 30459392]
   is causally upstream of or within regulation of DNA-templated transcription [genetic interaction: PMID 30459392]
2. activity of dre-mir-731 [genetic interaction: PMID 30459392]
   is causally upstream of or within regulation of RNA stability [genetic interaction: PMID 30459392]
3. activity of dre-mir-731 [mutant phenotype: PMID 30459392]
   is causally upstream of or within blood vessel development [mutant phenotype: PMID 30459392]
4. activity of dre-mir-462 [mutant phenotype: PMID 30459392]
   is causally upstream of or within blood vessel development [mutant phenotype: PMID 30459392]
5. activity of dre-mir-462 [mutant phenotype: PMID 30459392]
   is causally upstream of or within hemopoiesis [mutant phenotype: PMID 30459392]
6. activity of dre-mir-731 [mutant phenotype: PMID 30459392]
   is causally upstream of or within hemopoiesis [mutant phenotype: PMID 30459392]
Other statements:
- molecular_function
- regulation of DNA-templated transcription
- spi1b